MNXR110755: R07045

Reaction: 11H-14,15-EETA (MNXM6632) + H2O (WATER) = 11,14,15-trihydroxy-(5Z,8Z,12E)-icosatrienoic acid (MNXM9661)
Mass and charge balanced.
EC numbers: 1.14.14.1 (unspecific monooxygenase)

The same reaction in each source database:
- KEGG R07045: 11H-14,15-EETA + H2O <=> 11,14,15-THETA
- ModelSEED rxn04851 (R07045): H2O + 11H-14,15-EETA = 11,14,15-THETA
- VMH HMR_0994: 11,14,15-Trihydroxy-5Z,8Z,12E-Eicosatrienoic Acid => Water + 11-Hydroxy-14,15-Epoxy-5Z,8Z,12E-Eicosatrienoic Acid
